LAD1 (ladinin 1)
Signalling relations curated in SPIKE. Organism: Homo sapiens.

Interacts with: SFN [PMID 15778465]